IL9R: pathway-derived functional interactions
Reactome functional interaction network. Organism: Homo sapiens.

IL9R is functionally linked, without direction, to [same complex, shared input] IL2RG, IL9, JAK1, JAK3, STAT1, STAT3, STAT5A, STAT5B.